Pathway: lipid IV(A) biosynthesis
Organism: Histophilus somni (strain 2336) (Haemophilus somnus)

Class: Glycolipid biosynthesis

Sub-pathway: lipid IV(A) from (3R)-3-hydroxytetradecanoyl-[acyl-carrier-protein] and UDP-N-acetyl-alpha-D-glucosamine
Step 1 of 6: Acyl-[acyl-carrier-protein]--UDP-N-acetylglucosamine O-acyltransferase, gene lpxA (HSM_0256), UniProt B0UW61, EC 2.3.1.129
  a (3R)-hydroxyacyl-[ACP] + UDP-N-acetyl-alpha-D-glucosamine = a UDP-3-O-[(3R)-3-hydroxyacyl]-N-acetyl-alpha-D-glucosamine + holo-[ACP] [RHEA:67812]
  Location: Cytoplasm
  Function: Involved in the biosynthesis of lipid A, a phosphorylated glycolipid that anchors the lipopolysaccharide to the outer membrane of the cell.
  Evidence for the pathway: by sequence model
Step 2 of 6: UDP-3-O-acyl-N-acetylglucosamine deacetylase, gene lpxC (HSM_0634), UniProt B0US73, EC 3.5.1.108
  a UDP-3-O-[(3R)-3-hydroxyacyl]-N-acetyl-alpha-D-glucosamine + H2O = a UDP-3-O-[(3R)-3-hydroxyacyl]-alpha-D-glucosamine + acetate [RHEA:67816]
  Cofactors: Zn(2+)
  Evidence for the pathway: by sequence model
Step 4 of 6: UDP-2,3-diacylglucosamine hydrolase, gene lpxH (HSM_1773), UniProt B0UVZ2, EC 3.6.1.54
  UDP-2-N,3-O-bis[(3R)-3-hydroxytetradecanoyl]-alpha-D-glucosamine + H2O = 2-N,3-O-bis[(3R)-3-hydroxytetradecanoyl]-alpha-D-glucosaminyl 1-phosphate + UMP + 2 H(+) [RHEA:25213]
  Cofactors: Mn(2+)
  Location: Cell inner membrane; Peripheral membrane protein; Cytoplasmic side
  Evidence for the pathway: by sequence model
Step 6 of 6: Tetraacyldisaccharide 4'-kinase, gene lpxK (HSM_0996), UniProt B0UT77, EC 2.7.1.130
  a lipid A disaccharide + ATP = a lipid IVA + ADP + H(+) [RHEA:67840]
  Function: Transfers the gamma-phosphate of ATP to the 4'-position of a tetraacyldisaccharide 1-phosphate intermediate (termed DS-1-P) to form tetraacyldisaccharide 1,4'-bis-phosphate (lipid IVA).
  Evidence for the pathway: by sequence model
